MTOR signaling pathway may be the therapeutic target of multiple antidepressants
The trilateral interactions between mammalian target of rapamycin (mTOR) signaling, the circadian clock, and psychiatric disorders: an emerging model. Rubal Singla, et al. Transl Psychiatry. 2022;12:355. PMC9433414, F5

Exposure to stress or other negative stimuli may cause depression and related disorders by inhibition of the brain mTOR activities. On the contrary, anti-depressing agents or lifestyle may work through augmenting mTOR activities directly or indirectly in the brain.
